probable major facilitator superfamily (MFS) transporter probable MFS transporter (PA3709)

Organism: Pseudomonas aeruginosa PAO1
Location: Cytoplasmic Membrane
General function: transmembrane transport, transport
Specific function: transmembrane transporter activity, transporter activity